response to bacterial infection enabled by cmpk2 Drer
Organism: Danio rerio
Type: Gene Ontology causal activity model

Activities:
1. activity of cmpk2 [PMID 40616692]
   part of: defense response to bacterium [PMID 40616692]
2. activity of cmpk2 [PMID 40616692]
   part of: phagocytosis [PMID 40616692]

Gene products: cmpk2